PPID (Homo sapiens): relations recorded in HumanCyc
Pathway Commons derived these pairs by rule from the database's reactions. Any PMIDs belong to those reactions, and may not test the pair.

PPID controls consumption of peptidylproline (omega=180).
PPID controls production of peptidylproline (omega=0).